glycolate and glyoxylate degradation III

Source: MetaCyc pathway diagram

Processes:
1. glycolate + A => glyoxylate + A(H2)
   catalysed by: glycolate oxidase; AT5G06580 [cytoplasm]; glycolate dehydrogenase (GlcE, GlcF, GlcD) (inhibited by Hg2+, p-chloromercuribenzoate, potassium cyanide, Zn2+, copper sulfate)
2. gly + glyoxylate => (3R)-3-hydroxy-L-aspartate
   catalysed by: L-erythro-3-hydroxyaspartate aldolase
3. (3R)-3-hydroxy-L-aspartate => oxaloacetate + ammonium
   catalysed by: L-erythro-3-hydroxyaspartate ammonia-lyase (needs or is activated by PLP) (inhibited by maleate, p-chloromercuribenzoate)

Identifier: PWY-6649
